A glycan

Properties
* Mass: 1988.8 (Asn)
* Composition: (Gal)3 (GlcNAc)5 (Man)3 (Asn)1

The glycan described above: Asialo fetuin glycopeptide I
KEGG glycan G00946
Also called: (Gal)3 (GlcNAc)5 (Man)3 (Asn)1
